# Guanine nucleotide exchange factor VAV3 (VAV3, UniProt Q9UKW4)

Organism: Homo sapiens

## Function
Exchange factor for GTP-binding proteins RhoA, RhoG and, to a lesser extent, Rac1. Binds physically to the nucleotide-free states of those GTPases. Plays an important role in angiogenesis. Its recruitement by phosphorylated EPHA2 is critical for EFNA1- induced RAC1 GTPase activation and vascular endothelial cell migration and assembly

## Reactions it takes part in
High affinity immunoglobulin epsilon receptor + Tyrosine-protein kinase SYK => GRB2-associated-binding protein 2 + 1-phosphatidylinositol 4,5-bisphosphate phosphodiesterase gamma-1 + Phosphatidylinositol 3-kinase + Lymphocyte cytosolic protein 2 + Guanine nucleotide exchange factor VAV3 + Linker for activation of T-cells family member 1
Lymphocyte cytosolic protein 2 => Guanine nucleotide exchange factor VAV3 + 1-phosphatidylinositol 4,5-bisphosphate phosphodiesterase gamma-1
Guanine nucleotide exchange factor VAV3 => Ras-related C3 botulinum toxin substrate 1
PIP3 => Guanine nucleotide exchange factor VAV3

## Regulation
PIP3 activates (+) Guanine nucleotide exchange factor VAV3
Guanine nucleotide exchange factor VAV3 activates (+) Ras-related C3 botulinum toxin substrate 1